SLC7A6OS (Homo sapiens): relations recorded in Comparative Toxicogenomics Database

SLC7A6OS is affected by (-)-epigallocatechin 3-gallate [PMID 22079256]; Copper [PMID 24690739]; FR900359 [PMID 37730182]; N(alpha)-methyl-L-tryptophan [PMID 31054353]; Resveratrol [PMID 23557933]; caffeine [PMID 35688186]; cyclosporin A [PMID 20106945, 25562108, 27989131]; cylindrospermopsin [PMID 24921660]; disulfiram [PMID 24690739]; doxorubicin [PMID 29803840]; methyl methanesulfonate [PMID 23649840]; ozone [PMID 35430440]; paracetamol [PMID 22230336, 33387578]; potassium chromate [PMID 22079256]; quercetin [PMID 21632981]; sunitinib [PMID 31533062]; temozolomide [PMID 31758290]; valproic acid [PMID 17963808, 23179753, 25979313].